Possible Homo sapiens genes, matched automatically to the figure's text: TNF, CD86, ARG1, TINAGL1, MRC1, PECAM1, VEGFA, VEGFB, VEGFC, VEGFD, PGF

Caption: Schematic illustration of HEPD enhancing osteogenesis by promoting M2 and pro‐angiogenic polarization of macrophages that facilitate angiogenesis. When the polarized BTNF/P(VDF‐TrFE) nanocomposite membrane covered the bone defect, the HEPD provided by the membrane downregulates the expression of the M1 marker CD86 and inflammatory cytokine TNFα in macrophages, and further induces their polarization toward the M2 phenotype, thus establishing an anti‐inflammatory microenvironment. Meanwhile, the HEPD also activates the PI3K‐Akt signaling pathway in macrophages to enhance their pro‐angiogenic functions, thereby enhancing subsequent angiogenesis of endothelial cells. Ultimately, this cascade of biological processes accelerates bone defect repair
Paper: Manipulation of Surface Potential Distribution Enhances Osteogenesis by Promoting Pro‐Angiogenic Macrophage Polarization via Activation of the PI3K‐Akt Signaling Pathway. Qun Cui, et al. Adv Sci (Weinh). 2025 Feb;12(8). PMC11848552, S1
Pathway figure: HEPD enhancing osteogenesis by promoting M2 and pro‐angiogenic polarization of macrophages that facilitate angiogenesis
